MNXR205709: reaction in the MetaNetX namespace

Reaction: imidazole-4-acetaldehyde [side 1] = imidazole-4-acetaldehyde [side 2]
Mass and charge balanced. Transport between compartments.
Compounds:
- imidazole-4-acetaldehyde (MNXM1745; chebi:27398), C5H6N2O, charge 0, SMILES O=CCC1=CNC=N1

The same reaction in each source database:
- VMH HMR_8785: imidazole-4-acetaldehyde [cytosol] => imidazole-4-acetaldehyde [mitochondrion]
